Enzyme: Deleted entry
EC 1.2.7.9
Class: Oxidoreductases > Acting on the aldehyde or oxo group of donors > With an iron-sulfur protein as acceptor

Comment
- Deleted entry: 2-oxoglutarate ferredoxin oxidoreductase. This enzyme is identical to EC 1.2.7.3, 2-oxoglutarate synthase

History
- EC 1.2.7.9 created 2003, deleted 2005
